Curated chemical-gene interactions, Comparative Toxicogenomics Database
Organism: Rattus norvegicus

The compound results in decreased activity of protein:
- Gapdh (PMID 15788719)

Interactions in context:
- the compound inhibits the reaction [[GAPDH protein co-treated with 3-phosphoglycerate co-treated with NAD] results in increased reduction of sodium arsenate analog] (PMID 15788719)
- the compound inhibits the reaction [[GAPDH protein co-treated with fructose-1,6-diphosphate co-treated with NAD] results in increased reduction of sodium arsenate analog] (PMID 15788719)

Compound: heptelidic acid (MeSH C027285)
